Organism: Candida glabrata (strain ATCC 2001 / BCRC 20586 / JCM 3761 / NBRC 0622 / NRRL Y-65 / CBS 138) (Yeast) (Nakaseomyces glabratus)

Sub-pathway: L-alpha-aminoadipate from 2-oxoglutarate
Step 3 of 5: Homoaconitase, mitochondrial, gene LYS4 (CAGL0K10978g), UniProt Q6FM51, EC 4.2.1.36
  (2R,3S)-homoisocitrate = cis-homoaconitate + H2O [RHEA:15485]
  Cofactors: [4Fe-4S] cluster
  Location: Mitochondrion

Sub-pathway: L-lysine from L-alpha-aminoadipate (fungal route)
Step 1 of 3: L-2-aminoadipate reductase large subunit, gene LYS2 (CAGL0K07788g), UniProt Q6FMI5, EC 1.2.1.31, 1.2.1.95
  (S)-2-amino-6-oxohexanoate + NADP(+) + H2O = L-2-aminoadipate + NADPH + 2 H(+) [RHEA:12304]
  (S)-2-amino-6-oxohexanoate + NAD(+) + H2O = L-2-aminoadipate + NADH + 2 H(+) [RHEA:12308]
  (S)-2-amino-6-oxohexanoate + AMP + diphosphate + NADP(+) = L-2-aminoadipate + NADPH + ATP + H(+) [RHEA:46936]
  Cofactors: pantetheine 4'-phosphate
Step 3 of 3: Saccharopine dehydrogenase [NAD(+), L-lysine-forming], gene LYS1 (CAGL0F06875g), UniProt Q6FU27, EC 1.5.1.7
  L-saccharopine + NAD(+) + H2O = L-lysine + 2-oxoglutarate + NADH + H(+) [RHEA:12440]
  Location: Peroxisome
  Function: Catalyzes the NAD(+)-dependent cleavage of saccharopine to L-lysine and 2-oxoglutarate, the final step in the alpha-aminoadipate (AAA) pathway for lysin biosynthesis.
  Evidence for the pathway: by similarity

Pathway: L-lysine biosynthesis via AAA pathway (amino-acid biosynthesis) in Candida glabrata (strain ATCC 2001 / BCRC 20586 / JCM 3761 / NBRC 0622 / NRRL Y-65 / CBS 138) (Yeast) (Nakaseomyces glabratus).
